Organism: Homo sapiens
Source: UniProt keyword, keyword

Members (791):
1. AAMP, ABCB5, ABHD5, ACSBG2, ACTL7A, ADAD1, ADAD2, ADAM18, ADCYAP1R1, ADGB, ADGRG1, ADIRF, AFG2A, AGFG1, AGGF1, AGRN, AHDC1, AHI1, AIMP2, ALKBH5, AMBRA1, AMH, AMIGO1, ANAPC2, ANG, ANGPT1, ANGPT2, ANGPTL6, ANKRD49, ANKS4B, ANPEP, APELA, ARF6, ARHGAP22, ARHGAP24, ARHGEF2, ARHGEF28, ARID4A, ARMC12, ARMC2, ARMC3, ARRDC5, ARX, ASCL1, ASCL2, ASF1B, ASZ1, ATOH1, ATOH7, ATOH8
2. ATRAID, AXDND1, AXL, BAG6, BAP1, BATF, BATF2, BCL7B, BEX1, BIN1, BMP1, BMP2, BMP3, BMP4, BMP5, BMP6, BMP7, BMP8A, BMP8B, BNC1, BOLL, BRDT, BTBD1, BTBD18, C1GALT1, C3orf62, CADM1, CALR3, CAMK1, CAMK2B, CAMK2G, CAPRIN1, CAPRIN2, CASP14, CATSPER1, CATSPER2, CATSPER3, CATSPER4, CATSPERB, CATSPERD, CATSPERG, CATSPERZ, CAVIN4, CBFA2T3, CBX2, CBY1, CBY3, CCDC136, CCDC146, CCDC159
3. CCDC38, CCDC42, CCDC63, CCDC85B, CCDC87, CCER1, CCHCR1, CCIN, CCNYL1, CDC20, CDC42, CDHR2, CDHR5, CDK16, CDK6, CDYL, CEBPB, CEMP1, CEND1, CENPF, CEP131, CFAP157, CFAP53, CFAP54, CFAP69, CFAP91, CHD5, CHL1, CHRDL1, CHRDL2, CIB1, CIBAR1, CIMAP1A, CIT, CITED1, CITED2, CLPTM1, CNMD, CNTF, COL13A1, COL15A1, COL19A1, CPLX2, CPNE1, CPNE5, CPNE6, CPNE9, CREB1, CREBL2, CREM
4. CRX, CSPG4, CSPG5, CSRP2, CSRP3, CTBP1, CTBP2, CTNNA2, CXCL17, CYFIP1, CYLC1, CYLC2, DAB1, DAB2, DAPL1, DAZ1, DAZ2, DAZ3, DAZ4, DAZAP1, DAZL, DBN1, DCLK1, DCSTAMP, DCX, DDX25, DDX4, DHX36, DIAPH2, DISP3, DLEC1, DLL1, DLL3, DLL4, DLX1, DLX2, DMBT1, DMRT1, DMRT3, DMRTC2, DNMT3L, DOCK7, DPY19L2, DPYSL2, DRC7, DZIP1, ECSCR, ECT2, EDA, EDA2R
5. EDAR, EDARADD, EDF1, EFNA5, EFNB1, EFNB2, EFNB3, EGFL6, EGFL7, EID1, EID2, EID2B, ELAVL3, ELF3, EOMES, EPAS1, EPC1, EPHA2, EREG, EURL, FAM120B, FAM209A, FAM209B, FAM210B, FCRLA, FEV, FEZF1, FEZF2, FFAR4, FGF1, FGF2, FGF23, FGF3, FGF4, FGF6, FGF8, FGF9, FHL1, FIGLA, FKBP6, FLNB, FLT1, FOXA3, FOXJ2, FOXJ3, FOXK1, FOXL2, FOXN1, FOXO1, FOXO4
6. FRZB, FXR1, GADD45B, GADD45G, GALNTL5, GAP43, GAS7, GGN, GGNBP1, GGNBP2, GK2, GLDN, GLI1, GLIS1, GLIS2, GMCL1, GMCL2, GORASP2, GPER1, GPM6B, GPR157, GPSM1, GSK3B, GTSF1, H1-6, H1-7, H1-9P, HADH, HAND2, HEMGN, HERC4, HES4, HES5, HES6, HHEX, HIP1, HLX, HMX2, HMX3, HNRNPU, HOOK1, HORMAD1, HSF5, HSPA2, HUWE1, IFRD1, IFT20, IFT25, IFT27, IFT81
7. IGSF10, IGSF9, IHO1, IMPACT, INA, INSC, INSM1, IQCG, IRF6, ISL1, ITGA8, ITGB1BP1, ITSN2, IZUMO3, JAM3, JARID2, JMJD6, KAZALD1, KCTD19, KDF1, KDM3A, KDR, KIF2A, KIFBP, KLC3, KLHL10, KLRK1, KRTDAP, L1CAM, LARP7, LBX1, LGALS3, LGR4, LHX1, LHX6, LRGUK, LRMDA, LRP4, LRRC34, LRRC46, LRRC8A, LRRK2, LSM14B, M1AP, MAEL, MAK, MAPK7, MARF1, MARK2, MCL1
8. MDFI, MDGA1, MDK, MEA1, MECOM, MEF2A, MEF2C, MEF2D, MEIG1, METRN, METTL14, METTL3, MGAT4D, MGP, MIXL1, MKRN2, MLF1, MMP19, MORC1, MORN2, MOSMO, MOSPD1, MROH2B, MRTFB, MSGN1, MUSK, MYBL1, MYCBPAP, MYF5, MYF6, MYO7B, MYOD1, MYOG, MYRF, MYT1, MYT1L, NAA15, NANOS2, NANOS3, NAV1, NDE1, NDEL1, NDRG2, NEDD4L, NELL1, NEUROD1, NEUROD2, NEUROD4, NEUROD6, NEUROG1
9. NEUROG2, NEUROG3, NFATC4, NGEF, NGFR, NGRN, NHLH1, NHLH2, NKAPL, NLRP14, NME1, NME5, NME8, NOBOX, NOG, NOTCH1, NOTCH2, NOTCH2NLA, NOTCH3, NOTCH4, NPAP1, NPAS4, NPHP1, NPNT, NR1D1, NR2C2, NRP1, NRP2, NSUN2, NTNG1, NTNG2, NTRK1, NTRK2, NTRK3, NUDT21, NUS1, NXN, OBSCN, OCSTAMP, ODF1, ODF2, ODF4, OSBP2, OSGIN1, OSTN, OTP, PABPC1L, PAFAH1B1, PANX1, PAQR5
10. PAQR7, PAQR8, PARD3, PARP11, PAX2, PAX4, PAX5, PAX6, PAX8, PBX1, PDCL2, PDILT, PDLIM7, PEG10, PFN4, PGF, PIK3CD, PIWIL1, PIWIL2, PIWIL3, PIWIL4, PKDCC, PLD6, PLET1, PLK5, PMCH, POU3F2, POU4F2, POU4F3, PPDPF, PPP1R9A, PPP1R9B, PRAME, PRDM16, PRKCH, PRKD1, PRKX, PRM1, PRM2, PRM3, PRMT7, PRSS42P, PSMA8, PSMB8, PSME4, PTBP3, PTF1A, PTPRU, PUM1, QKI
11. RAB29, RACGAP1, RAI14, RAPGEF2, RARRES2, RASAL1, RASGRP1, RASGRP4, RBM11, RBM24, RBM38, RBM4, RBM45, RBM46, REC114, RFNG, RFX2, RFX3, RFX6, RHBDD1, RHEX, RHOB, RIMBP3, RIMBP3B, RIMBP3C, RIMS1, RIMS2, RIPOR2, RMDN3, RNF114, RNF151, RNF17, ROBO1, ROBO2, ROBO3, ROBO4, RPL10L, RPS3A, RUFY3, RUNX2, SARM1, SBNO2, SCRIB, SDC2, SEBOX, SEMA3A, SEMA3C, SEMA3D, SEMA3E, SEMA4A
12. SEMA4B, SEMA4C, SEMA4D, SEMA4F, SEMA4G, SEMA5A, SEMA5B, SEMA6A, SEMA6B, SEMA6C, SEMA6D, SEMA7A, SEPTIN12, SEPTIN2, SEPTIN4, SEPTIN6, SEPTIN7, SERPINE2, SETD2, SETSIP, SETX, SFMBT1, SFRP1, SFRP2, SFRP4, SFRP5, SH2D2A, SH3PXD2B, SHANK1, SHB, SHCBP1L, SIAH1, SIK1, SIM1, SIM2, SIRT1, SIRT2, SIX6OS1, SLC22A16, SLC25A31, SLC26A8, SLC2A14, SLC9A8, SLC9C1, SLCO4C1, SLFN5, SLIT1, SLIT2, SLIT3, SMOC1
13. SMURF1, SOHLH1, SOHLH2, SORT1, SOX11, SOX13, SOX5, SOX6, SOX9, SPACDR, SPAG17, SPAG4, SPAG8, SPAST, SPATA16, SPATA19, SPATA20, SPATA24, SPATA25, SPATA31A1, SPATA31A3, SPATA31A5, SPATA31A6, SPATA31A7, SPATA31C1, SPATA31C2, SPATA31D1, SPATA31D3, SPATA31D4, SPATA31E1, SPATA46, SPATA6, SPATA9, SPEF2, SPEG, SPEM1, SPMAP2, SPMIP6, SPMIP7, SPOCD1, SQSTM1, SRD5A1, SRD5A2, SRPK1, SRPK2, SRPK3, SRRM4, SRY, SSH2, STK11
14. STK33, STMN1, STRA8, STRBP, SUN1, SUN5, SUV39H1, SUV39H2, SYAP1, SYNE1, SYT1, SYT14P1, SYT17, SYT2, SYT3, SYT4, TAF4B, TAF7L, TAF8, TAL1, TAPT1, TBATA, TBC1D21, TBCB, TCF12, TCF15, TCF23, TCF3, TCF4, TCFL5, TCP11, TDRD1, TDRD12, TDRD5, TDRD6, TDRD7, TDRD9, TDRKH, TENM3, TENM4, TESC, TESMIN, TEX15, TEX19, TGFB1I1, TGFBR1, TGFBR2, THOC5, THSD7A, TLL1
15. TLL2, TMEM100, TMEM119, TMEM176B, TMPRSS12, TNFAIP2, TNFRSF12A, TNFSF11, TNFSF12, TNP1, TNP2, TOPAZ1, TPGS1, TPPP2, TRAPPC9, TRIM54, TRIP13, TSNAX, TSNAXIP1, TSPY1, TSPY10, TSPY2, TSPY3, TSPY4, TSPY8, TSPY9, TSSK1B, TSSK2, TSSK3, TSSK4, TSSK6, TTC21A, TTLL7, TWIST1, TWIST2, TXNDC2, TXNDC8, TXNRD3, TYMP, UNC13A, UNC45A, UNC45B, UNCX, USH1C, USP42, UTP14C, VAMP5, VEGFA, VEGFC, VEGFD
16. VIPAS39, VSTM2A, WIPF3, WNT5A, XBP1, YIPF3, YTHDC2, YTHDF2, YY1, ZAR1, ZAR1L, ZBTB1, ZBTB7A, ZBTB7B, ZC3H12A, ZC3H14, ZC4H2, ZCWPW1, ZEB1, ZFP41, ZFPM2, ZGLP1, ZHX1, ZHX2, ZHX3, ZIC1, ZIC2, ZIC3, ZIC5, ZMYND15, ZNF268, ZNF281, ZNF3, ZNF423, ZNF431, ZNF521, ZNF541, ZNF750, ZPR1, ZSCAN2, ZSCAN21

Category: Differentiation